XMP biosynthesis via salvage pathway in Staphylococcus saprophyticus subsp. saprophyticus (strain ATCC 15305 / DSM 20229 / NCIMB 8711 / NCTC 7292 / S-41)

Class: Purine metabolism

Sub-pathway: XMP from xanthine
Step 1 of 1: Xanthine phosphoribosyltransferase, gene xpt (SSP2325), UniProt Q49UU6, EC 2.4.2.22
  XMP + diphosphate = xanthine + 5-phospho-alpha-D-ribose 1-diphosphate [RHEA:10800]
  Location: Cytoplasm
  Function: Converts the preformed base xanthine, a product of nucleic acid breakdown, to xanthosine 5'-monophosphate (XMP), so it can be reused for RNA or DNA synthesis.
  Evidence for the pathway: by sequence model
